Data on one enzyme class from the literature (BRENDA) (part 7 of 16)
Reaction: ATP-independent breakage of single-stranded DNA, followed by passage and rejoining
Localisation in Homo sapiens: nucleus [Liu 1983, Knudsen 1996, Lebedeva 2009, Lee 2009, Galvez-Peralta 2009, Chua 2009, Cho 2009, Wang 2010a, Thapa 2010, Kostopoulos 2009, You 2009, Song 2010, Khadka 2011, Kurtzberg 2011, Arlt 2010, Jun 2011, Thapa 2011, Arjmand 2010, Gongora 2011, Yu 2015, Wright 2015, Gokduman 2016]; nucleus (associated with chromatin) [Gellert 1981]; mitochondrion [Zhang 2008]; nucleus (soluble) [Pham 2009]; chromosome [Arlt 2010]; mitochondrion (isozymes Top1mt, Top3alpha and a truncated form of Top2beta) [Douarre 2012]
Source tissue in Homo sapiens: HeLa cell [Liu 1983, Gellert 1981, Alpan 2009, Lee 2009, Cho 2009, Thapa 2010, You 2009, Jeong 2011, Jun 2011, Thapa 2011, Yu 2015, Gokduman 2016]; breast adenocarcinoma cell [Hyder 1986]; Burkitt lymphoma cell [Suzuki 1989]; HT-29 cell [Guichard 1998, Li 2009, Han 2008, Cho 2009, You 2009, Kurtzberg 2011, Tian 2018, Jensen 2016]; JURKAT cell [Spicer 1997]; leukemia cell line [Spicer 1997]; HT-1080 cell [Mialon 2005, Khadka 2011]; HeLa-S3 cell (htopoI obtained from HeLa S3 cells) [Soe 2006]; MCF-7 cell (human breast cancer MCF-7 cells) [Zhang 2008]; SGC-7901 cell [Zhai 2008, Han 2008]; GLC-82 cell (human lung adenocarcinoma cell line) [Cheng 2008a]; HL-60 cell (promyelocytic leukemia cell line) [Cheng 2008a]; MCF-7 cell (breast carcinoma cell line) [Cheng 2008a]; NCI-H460 cell (large-cell lung carcinoma cell line) [Cheng 2008a]; NCI-H460 cell (human non-small cell lung cancer cell line) [Dallavalle 2008]; A-549 cell [Li 2009, Han 2008, Lee 2009, Wang 2010a, You 2009, Khadka 2011, Liu 2011a, Tian 2018, Yu 2015, Wu 2018]; BEL-7402 cell [Li 2009, Han 2008, Tian 2018]; HCT-8 cell [Li 2009]; MCF-7 cell [Li 2009, Han 2008, Alpan 2009, Galvez-Peralta 2009, Thapa 2010, You 2009, Chan 2009, Jeong 2011, Tian 2018, de Oliveira Figueiredo 2014, Yu 2015, Gokduman 2016]; HCT-116 cell (wild-type and knocked out at p53) [Ambrosini 2008]; A-549 cell (lung cancer cell) [Goswami 2008]; BPH-1 cell (human immortalized epithelial cells) [Goswami 2008]; HEL cell (human primary lung fibroblasts) [Goswami 2008]; HeLa cell (cervical cancer cell) [Goswami 2008]; PC-3 cell (prostate cancer cell) [Goswami 2008]; BGC-823 cell [Han 2008]; DU-145 cell [Han 2008, Galvez-Peralta 2009, Cho 2009, Thapa 2010, Jeong 2011, Jun 2011]; MDA-MB-231 cell [Han 2008, Cho 2009, You 2009, Kurtzberg 2011, Jun 2011, Tian 2018, Chan 2018]; U-251 MG cell [Han 2008]; K-562 cell (K562 leukemia cell) [Lopez-Lazaro 2008]; A-549 cell (human lung cancer cells) [Hackbarth 2008]; K-562 cell (human leukemia cells) [Hackbarth 2008]; HCT-116 cell (colon carcinoma cell lines) [Sordet 2008]; JURKAT cell (human leukemia cell line) [Sordet 2008]; JURKAT cell (transformed human T (Jurkat) cell) [Gul 2009]; A-431 cell [Alpan 2009]; A-498 cell (renal cancer cell line) [Diana 2008]; A-549 cell (nonsmall cell lung cancer cell line) [Diana 2008]; ACHN cell (renal cancer cell line) [Diana 2008]; BT-549 cell (breast cancer cell line) [Diana 2008]; Caki-1 cell (renal cancer cell line) [Diana 2008]; CCRF-CEM cell (leukemia cell line) [Diana 2008]
Source tissue in Homo sapiens: Colo-205 cell (colon cancer cell line) [Diana 2008]; DU-145 cell (prostate cancer cell line) [Diana 2008]; EKVX cell (nonsmall cell lung cancer cell line) [Diana 2008]; HCC-2998 cell (colon cancer cell line) [Diana 2008]; HCT-116 cell (colon cancer cell line) [Diana 2008]; HCT-15 cell (colon cancer cell line) [Diana 2008]; HL-60 (TB) cell (leukemia cell line) [Diana 2008]; HOP-62 cell (nonsmall cell lung cancer cell line) [Diana 2008]; HOP-92 cell (nonsmall cell lung cancer cell line) [Diana 2008]; Hs-578T cell (breast cancer cell line) [Diana 2008]; HT-29 cell (colon cancer cell line) [Diana 2008]; IGROV-1 cell (ovarian cancer cell line) [Diana 2008]; K-562 cell (leukemia cell line) [Diana 2008]; KM-12 cell (colon cancer cell line) [Diana 2008]; LOX-IMVI cell (melanoma cancer cell line) [Diana 2008]; M14 cell (melanoma cancer cell line) [Diana 2008]; MALME-3M cell (melanoma cancer cell line) [Diana 2008]; MCF-7 cell (breast cancer cell line) [Diana 2008]; MDA-MB-231 cell (breast cancer cell line) [Diana 2008]; MDA-MB-435 cell (breast cancer cell line) [Diana 2008]; MOLT-4 cell (leukemia cell line) [Diana 2008]; NCI-H226 cell (nonsmall cell lung cancer cell line) [Diana 2008]; NCI-H23 cell (nonsmall cell lung cancer cell line) [Diana 2008]; NCI-H322M cell (nonsmall cell lung cancer cell line) [Diana 2008]; NCI-H460 cell (nonsmall cell lung cancer cell line) [Diana 2008]; NCI-H522 cell (nonsmall cell lung cancer cell line) [Diana 2008]; NCI/ADR-RES cell (breast cancer cell line) [Diana 2008]; OVCAR-3 cell (ovarian cancer cell line) [Diana 2008]; OVCAR-4 cell (ovarian cancer cell line) [Diana 2008]; OVCAR-5 cell (ovarian cancer cell line) [Diana 2008]; OVCAR-8 cell (ovarian cancer cell line) [Diana 2008]; PC-3 cell (prostate cancer cell line) [Diana 2008]; RCC 786-O cell (renal cancer cell line) [Diana 2008]; RPMI-8226 cell (leukemia cell line) [Diana 2008]; RXF-393 cell (renal cancer cell line) [Diana 2008]; SF-268 cell (CNS cancer cell line) [Diana 2008]; SF-295 cell (CNS cancercell line) [Diana 2008]; SF-539 cell (CNS cancer cell line) [Diana 2008]; SK-MEL-2 cell (melanoma cancer cell line) [Diana 2008]; SK-MEL-28 cell (melanoma cancer cell line) [Diana 2008]; SK-MEL-5 cell (melanoma cancer cell line) [Diana 2008]; SKOV-3 cell (ovarian cancer cell line) [Diana 2008]; SN-12C cell (renal cancer cell line) [Diana 2008]; SNB-19 cell (CNS cancer cell line) [Diana 2008]; SNB-75 cell (CNS cancer cell line) [Diana 2008]; SR cell (leukemia cell line) [Diana 2008]
Source tissue in Homo sapiens: SW-620 cell (colon cancer cell line) [Diana 2008]; T-47D cell (breast cancer cell line) [Diana 2008]; TK-10 cell (renal cancer cell line) [Diana 2008]; U-251 cell (CNS cancer cell line) [Diana 2008]; UACC-257 cell (melanoma cancer cell line) [Diana 2008]; UACC-62 cell (melanoma cancer cell line) [Diana 2008]; UO-31 cell (renal cancer cell line) [Diana 2008]; DU-145 cell (human prostate tumor cell) [Cinelli 2008]; HCT-116 cell (human colon tumor cell) [Cinelli 2008]; HOP-62 cell (human lung tumor cell) [Cinelli 2008]; MDA-MB-435 cell (MDA-MB-435MGM cell) [Cinelli 2008]; each inhibitor compound is evaluated against approximately 60 cell lines originating from various human tumors [Cinelli 2008]; OVCAR-3 cell (human ovarian tumor cell) [Cinelli 2008]; SF-539 cell (human CNS tumor cell) [Cinelli 2008]; SN-12C cell (human renal tumor cell) [Cinelli 2008]; UACC-62 cell (human melanoma tumor cell) [Cinelli 2008]; HUT-78 cell (a human cutaneous T cell lymphoma cell line) [Pham 2009]; T-cell [Pham 2009]; HL-60 cell [Lee 2009, Cho 2009, Wang 2010a, Khadka 2011, Jun 2011, Yu 2015, Wu 2018]; carcinoma cell [Galvez-Peralta 2009, Wang 2010a, Thapa 2010, You 2009, Song 2010, Conda-Sheridan 2013]; HCT-116 cell [Galvez-Peralta 2009, Song 2010, Tuduri 2009, Kurtzberg 2011, Jun 2011, Liu 2011a, Gongora 2011, Tian 2018, Wu 2018, Jensen 2016]; MEL cell (melanoma cells) [Galvez-Peralta 2009]; OCL-3 cell [Galvez-Peralta 2009]; REH cell (renal carcinoma cells) [Galvez-Peralta 2009]; SU.86.86 cell (pancreatic cancer cells) [Galvez-Peralta 2009]; MRC-5 cell [Wang 2010a]; PANC-1 cell [Wang 2010a]; PC-3 cell [Wang 2010a, You 2009]; recombinant enzyme [Cinelli 2009]; HCT-15 cell [Thapa 2010, Jeong 2011, Kurtzberg 2011, Tian 2018]; K-562 cell [Thapa 2010, You 2009, Jeong 2011, Wu 2018]; colonic cancer cell (from patients receiving adjuvant 5-fluorouracil-based chemotherapy) [Kostopoulos 2009]; colonic carcinoma cell (from patients receiving adjuvant 5-fluorouracil-based chemotherapy) [Kostopoulos 2009]; endothelial cell [Eisenreich 2009]; umbilical vein endothelial cell [Eisenreich 2009]; AGS cell [You 2009]; HEP-3B cell [You 2009]; Hep-G2 cell [You 2009]; MDA-MB-361 cell [You 2009]; THP-1 cell [You 2009]; U-937 cell [You 2009]; DU-145 cell (a prostate cancer cell line) [Song 2010]; HOP-62 cell (a lung cancer cell line) [Song 2010]; MDA-MB-435 cell (a breast cancer cell line) [Song 2010]; OVCAR-3 cell [Song 2010]; SF-539 cell (a CNS tumor cell line) [Song 2010]
Source tissue in Homo sapiens: SN-12C cell (a renal cancer cell line) [Song 2010]; UACC-62 cell (a melanoma cell line) [Song 2010]; commercial preparation (recombinant topoisomerase I) [Karki 2010]; Col-2 cell [Khadka 2011]; SNU-638 cell [Khadka 2011]; bone marrow cell [Kurtzberg 2011]; colonic cancer cell [Kurtzberg 2011, Jensen 2016]; DLD-1 cell [Kurtzberg 2011]; hematopoietic stem cell (bipotent hemopoietic stem cells) [Kurtzberg 2011]; KB-3-1 cell [Kurtzberg 2011]; KB-V1 cell [Kurtzberg 2011]; KBH5.0 cell [Kurtzberg 2011]; melanoma cell [Kurtzberg 2011]; non-small cell lung cancer cell [Kurtzberg 2011]; RCC 786-O cell [Kurtzberg 2011]; renal cell carcinoma cell [Kurtzberg 2011]; RPMI-8226 cell [Kurtzberg 2011]; UML-49 cell [Arlt 2010]; commercial preparation (DNA topo I) [Thapa 2011]; DU-145 cell (a prostate tumor cell line) [Thapa 2011]; HCT-15 cell (a colorectal adenocarcinoma cell line) [Thapa 2011]; HL-60 cell (a myeloid leukemic tumor cell line) [Thapa 2011]; MDA-MB-231 cell (a breast tumor cell line) [Thapa 2011]; commercial preparation (recombinant enzyme) [Peterson 2011]; commercial preparation [Arjmand 2010]; MDA-MB-435 cell [Liu 2011a]; Caco-2 cell (Caco-2 cells have eight copies of the hTOPI gene, they show twofold more hTopI protein, and twofold higher activity of hTopI compared to HT-29 cells, but similar camptothecin sensitivity) [Proszek 2013]; HT-29 cell (HT-29 cells have five copies of the hTOPI gene, they show twofold less hTopI protein, and twofold lower activity of hTopI compared to Caco-2 cells, but similar camptothecin sensitivity) [Proszek 2013]; the enzyme is often upregulated in cancer cells and overexpressed in a wide range of cancers [Proszek 2013]; CAL-51 cell [Tian 2018]; KB cell [Tian 2018]; MDA-MB-436 cell [Tian 2018]; MDA-MB-468 cell [Tian 2018]; MX-1 cell [Tian 2018]; SMMC-7721 cell [Tian 2018]; SPC-A4 cell [Tian 2018]; SW-620 cell [Tian 2018]; UWB1.289 cell [Tian 2018]; UWB1.289+BRCA1 cell [Tian 2018]; 786-O cell [de Oliveira Figueiredo 2014, Gokduman 2016]; B16-F10 cell [de Oliveira Figueiredo 2014]; UACC-62 cell [de Oliveira Figueiredo 2014]; LNCaP cell [Puc 2015]; prostate cancer cell [Puc 2015]; CA-46 cell [Yu 2015]; GLC-82 cell [Yu 2015]; NCI-H460 cell [Yu 2015]; H-1975 cell [Wu 2018]; HEK-293 cell [Wu 2018, Manzo 2018]; HO-8910 cell [Wu 2018]; MGC-803 cell [Wu 2018]; LoVo cell [Jensen 2016]; A-2780 cell [Gokduman 2016]; breast cancer cell [Gokduman 2016]; cervical cancer cell line [Gokduman 2016]; GLC-4 cell [Gokduman 2016]
Source tissue in Homo sapiens: H-460 cell [Gokduman 2016]; kidney cancer cell [Gokduman 2016]; lung cancer cell [Gokduman 2016]; mammary epithelial cell [Gokduman 2016]; MCF-10A cell [Gokduman 2016]; ovarian carcinoma cell [Gokduman 2016]; small cell lung cancer cell [Gokduman 2016]
Post-translational modification in Homo sapiens: phosphoprotein (phorsphorylation by Top1 kinase29 is required for activity, inhibition o by diospyrin induces a 10fold increase in DNA breaks in Top1-proficient cells) [Tuduri 2009]
Variants in Homo sapiens: Y337F (mutant enzyme is still able to bind single-stranded DNA but is unable to cleave the DNA substrate because of the absence of the active Tyr337) [Goulaouic 1999]; K532A (cleavage and religation activity of the mutant enzyme are reduced, religation is reduced to a greater extent than cleavage) [Interthal 2004]; K532A (expression of the mutant enzyme in Saccharomyces cerevisiae is cytotoxic, this mutant enzyme mimics the effects of the anticancer drug camptothecin) [Interthal 2004]; K532R (cleavage and religation activity of the mutant enzyme are reduced, cleavage is reduced to a greater extent than religation) [Interthal 2004]; Y723F (mutation renders the topoisomerase completely inactive) [Interthal 2004]; Topoisomerase I is modified at the active site by incorporation of a number of tyrosine analogues employed 13 structural analogous of tyrosine. SDS-PAGE, in vitro synthesis of human topoisomerase I analogues modified at position 723. Human topoisomerase I-mediated DNA relaxation assay [Gao 2006]; molecular models of human topoisomerase I bearing K532-PL, K532-PLP and K532-PLP-AMP modified residues build with the molecular modelling package Insight II [Christmann-Franck 2007]; hTopoI (deltaNL) (hTopoI deletion mutant. Considering the domain organization, hTopoI distinguishes itself from both Vaccinia virus TopoI and the tyrosine recombinases, by having rather extensive N-terminal and linker domains. Investigation of the resolution activity of hTopoI deleted in either one or both of these domains. Two hTopoI variants, hTopoI(deltaN) lacking aa 1-202, and hTopoI(deltaNL) lacking aa 1-202 and 660-688. Deleting the N-terminal and linker domains of hTopoI in order to mimic the domain organization of Vaccinia virus TopoI and the tyrosine recombinases inhibited resolution of the Holliday junction substrate. hTopoI(deltaNL) forms dimers) [Hede 2007]; hTopoI(deltaN) (hTopoI deletion mutant. Considering the domain organization, hTopoI distinguishes itself from both Vaccinia virus TopoI and the tyrosine recombinases, by having rather extensive N-terminal and linker domains. Investigation of the resolution activity of hTopoI deleted in either one or both of these domains. Two hTopoI variants, hTopoI(deltaN) lacking aa 1-202, and hTopoI(deltaNL) lacking aa 1-202 and 660-688. Deleting the N-terminal and linker domains of hTopoI in order to mimic the domain organization of Vaccinia virus TopoI and the tyrosine recombinases inhibited resolution of the Holliday junction substrate. hTopoI(deltaNL) forms dimers) [Hede 2007]
Variants in Homo sapiens: G365C (camptothecin-resistant Top1(G365C) mutant) [Koster 2007]; Y723F (catalytically inactive TOP1(Y723F)) [Koster 2007]; A653P (known to be CPT resistant) [Fiorani 2006]; E418K (the active site tyrosine. The Glu418Lys mutant is active and partially resistant to CPT in yeast cells expressed in yeast cells, display a camptothecin resistance that slowly decreases as a function of time) [Fiorani 2006]; Cropo4 (chimeric enzyme, human topo I having residues 631-717 replaced by residues 314-317 of Cre) [Froehlich 2008]; Cropo6 (chimeric enzyme, human topo I having residues 631-717 replaced by residues 312-317 of Cre) [Froehlich 2008]; Cropo8 (chimeric enzyme, human topo I having residues 631-717 replaced by residues 312-319 of Cre) [Froehlich 2008]; F617N (site-directed mutagenesis) [Khopde 2008]; G622A (site-directed mutagenesis) [Khopde 2008]; I623V (site-directed mutagenesis) [Khopde 2008]; K550Q (site-directed mutagenesis) [Khopde 2008]; K605Q (site-directed mutagenesis) [Khopde 2008]; K616M (site-directed mutagenesis) [Khopde 2008]; K616Q (site-directed mutagenesis) [Khopde 2008]; K616R (site-directed mutagenesis) [Khopde 2008]; L603V (site-directed mutagenesis) [Khopde 2008]; M621I (site-directed mutagenesis) [Khopde 2008]; M621S (site-directed mutagenesis) [Khopde 2008]; N618S (site-directed mutagenesis) [Khopde 2008]; Q613R (site-directed mutagenesis) [Khopde 2008]; Y552N (site-directed mutagenesis) [Khopde 2008]; Y612N (site-directed mutagenesis) [Khopde 2008]; Y723F (site-directed mutagenesis) [Khopde 2008, Hackbarth 2008]; p53-/- cell, p53-null variant of HCT116 cells [Ambrosini 2008]; S10A/S112A/S394A (triple mutant 3A) [Hackbarth 2008]; S10A/S21A/S112A/S394A (quadruple phosphomutant 4A) [Hackbarth 2008]; S21A (site-directed mutagenesis) [Hackbarth 2008]; T729A (mutations that confer camptothecin resistance, but do not interact directly with the drug or the DNA, oligonucleotide-directed mutagenesis) [Losasso 2008]; T729E (camptothecin resistance, remarkable defect in DNA binding, oligonucleotide-directed mutagenesis) [Losasso 2008]; T729K (camptothecin resistance, oligonucleotide-directed mutagenesis) [Losasso 2008]; T729P (oligonucleotide-directed mutagenesis) [Losasso 2008]; T729K (is resistant even at high concentration to camptothecin anti-cancer drug) [Chillemi 2008]; T729P (mild reduction in drug sensitivity and in DNA binding) [Chillemi 2008]; Y723F (the active site mutant shows abolished formation of Top1 covalent adducts with DNA structures) [Lebedeva 2009]
Variants in Homo sapiens: enzyme downregulation by topoisomerase I siRNA in HeLa cells [Galvez-Peralta 2009]; expression of specific siRNA inhibits the enzyme and elicits distinct changes in TF biosynthesis in TNF-alpha-stimulated endothelial cells, which impact endothelial procoagulant activity [Eisenreich 2009]; K681A (site-directed mutagenesis, the mutation of Lys681, located on the tip of the linker domain, dramatically reduces the religation rate, the equilibrium of the mutant is shifted toward cleavage when compared to the wild-type enzyme. Mutation of residue 681 from lysine to alanine does not cause alterations in the linker domain secondary structure, and the main chain conformation of the mutated residue does not significantly change in relation with the neighbor residues, when compared to the wild-type protein) [Fiorani 2009]; E710G (site-directed mutagenesis, the mutation is not detectable in tissue samples from colorectal cancer patients) [Gongora 2011]; L617I (site-directed mutagenesis, the mutation is not detectable in tissue samples from colorectal cancer patients) [Gongora 2011]; R621H (site-directed mutagenesis, the mutation is not detectable in tissue samples from colorectal cancer patients) [Gongora 2011]; generation of mutant cells that are deficient in mitochondrial isozyme Top1mt, i.e. the Top1mt-/- cell line [Douarre 2012]; G717D (the mutant enzyme is no more sensitive to camptothecin than the wild type enzyme) [Wright 2015]; R364K/G717R (the mutations lead to resistance towards inhibitors SN-38 and NSC 743400) [Jensen 2016]; Y727F (catalytically inactive) [D'Alfonso 2016]

Enzyme: EC 5.6.2.1: DNA topoisomerase.

References:
[Liu 1983] Liu, L.F. HeLa topoisomerase I (1983), Methods Enzymol., 100, 133-137.
[Hyder 1986] Hyder, S.M.; Baldi, A.; Crespi, M.; Wittliff, J.L. Rapid purification of topoisomerase I from human breast cancer cells by high-performance liquid chromatography (1986), J. Chromatogr., 359, 433-447.
[Gellert 1981] Gellert, M. DNA topoisomerases (1981), Annu. Rev. Biochem., 50, 879-910.
[Suzuki 1989] Suzuki, M.; Takagi, E.; Kojima, K.; Izuta, S.; Yoshida, S. Rapid purification and structural study of DNA topoisomerase I from human Burkitt lymphoma Raji cells (1989), J. Biochem., 106, 742-744.
[Knudsen 1996] Knudsen, B.R.; Straub, T.; Boege, F. Separation and functional analysis of eukaryotic DNA topoisomerases by chromatography and electrophoresis (1996), J. Chromatogr., 684, 307-321.
[Guichard 1998] Guichard, S.; Hennebelle, I.; Bugat, R.; Canal, P. Cellular interactions of 5-fluorouracil and the camptothecin analogue CPT-11 (irinotecan) in human colorectal carcinoma cell line (1998), Biochem. Pharmacol., 55, 667-676.
[Spicer 1997] Spicer, J.A.; Gamage, S.A.; Atwell, G.J.; Finlay, G.J.; Baguley, B.C.; Denny, W.A. Structure-activity relationships for acridine-substituted analogues of the mixed topoisomerase I/II inhibitor N-[2-dimethylamino)ethyl]acridine-4-carboxamide (1997), J. Med. Chem., 40, 1919-1929.
[Goulaouic 1999] Goulaouic, H.; Roulon, T.; Flamand, O.; Grondard, L.; Lavelle, F.; Riou, J.F. Purification and characterization of human DNA topoisomerase IIIalpha (1999), Nucleic Acids Res., 27, 2443-2450.
[Interthal 2004] Interthal, H.; Quigley, P.M.; Hol, W.G.; Champoux, J.J. The role of lysine 532 in the catalytic mechanism of human topoisomerase I (2004), J. Biol. Chem., 279, 2984-2992.
[Mialon 2005] Mialon, A.; Sankinen, M.; Soderstrom, H.; Junttila, T.T.; Holmstrom, T.; Koivusalo, R.; Papageorgiou, A.C.; Johnson, R.S.; Hietanen, S.; Elenius, K.; Westermarck, J. DNA topoisomerase I is a cofactor for c-Jun in the regulation of epidermal growth factor receptor expression and cancer cell proliferation (2005), Mol. Cell. Biol., 25, 5040-5051.
[Soe 2006] Soe, K.; Hartung, S.; Grosse, F. Human topoisomerase I forms double cleavage complexes on natural DNA (2006), Biochem. Biophys. Res. Commun., 349, 178-185.
[Gao 2006] Gao, R.; Zhang, Y.; Dedkova, L.; Choudhury, A.K.; Rahier, N.J.; Hecht, S.M. Effects of modification of the active site tyrosine of human DNA topoisomerase I (2006), Biochemistry, 45, 8402-8410.
[Christmann-Franck 2007] Christmann-Franck, S.; Fermandjian, S.; Mirambeau, G.; Der Garabedian, P.A. Molecular modelling studies on the interactions of human DNA topoisomerase IB with pyridoxal-compounds (2007), Biochimie, 89, 468-473.
[Hede 2007] Hede, M.S.; Petersen, R.L.; Froehlich, R.F.; Krueger, D.; Andersen, F.F.; Andersen, A.H.; Knudsen, B.R. Resolution of Holliday junction substrates by human topoisomerase I (2007), J. Mol. Biol., 365, 1076-1092.
[Koster 2007] Koster, D.A.; Palle, K.; Bot, E.S.; Bjornsti, M.A.; Dekker, N.H. Antitumour drugs impede DNA uncoiling by topoisomerase I (2007), Nature, 448, 213-217.
[Fiorani 2006] Fiorani, P.; Chillemi, G.; Losasso, C.; Castelli, S.; Desideri, A. The different cleavage DNA sequence specificity explains the camptothecin resistance of the human topoisomerase I Glu418Lys mutant (2006), Nucleic Acids Res., 34, 5093-5100.
[Zhang 2008] Zhang, H.; Pommier, Y. Mitochondrial topoisomerase I sites in the regulatory D-loop region of mitochondrial DNA (2008), Biochemistry, 47, 11196-11203.
[Froehlich 2008] Froehlich, R.F.; Juul, S.; Nielsen, M.B.; Vinther, M.; Veigaard, C.; Hede, M.S.; Andersen, F.F. Identification of a minimal functional linker in human topoisomerase I by domain swapping with Cre recombinase (2008), Biochemistry, 47, 7127-7136.
[Khopde 2008] Khopde, S.; Roy, R.; Simmons, D.T. The binding of topoisomerase I to T antigen enhances the synthesis of RNA-DNA primers during simian virus 40 DNA replication (2008), Biochemistry, 47, 9653-9660.
[Zhai 2008] Zhai, B.; Shuai, L.; Yang, L.; Weng, X.; Wu, L.; Wang, S.; Tian, T.; Wu, X.; Zhou, X.; Zheng, C. Octa-substituted anionic porphyrins: topoisomerase I inhibition and tumor cell apoptosis induction (2008), Bioconjug. Chem., 19, 1535-1542.
[Cheng 2008a] Cheng, Y.; An, L.K.; Wu, N.; Wang, X.D.; Bu, X.Z.; Huang, Z.S.; Gu, L.Q. Synthesis, cytotoxic activities and structure-activity relationships of topoisomerase I inhibitors: indolizinoquinoline-5,12-dione derivatives (2008), Bioorg. Med. Chem., 16, 4617-4625.
[Dallavalle 2008] Dallavalle, S.; Gattinoni, S.; Mazzini, S.; Scaglioni, L.; Merlini, L.; Tinelli, S.; Beretta, G.L.; Zunino, F. Synthesis and cytotoxic activity of a new series of topoisomerase I inhibitors (2008), Bioorg. Med. Chem. Lett., 18, 1484-1489.
[Li 2009] Li, Z.; Zhai, F.; Zhao, L.; Guo, Q.; You, Q. Design and synthesis of N-methylmaleimide indolocarbazole bearing modified 2-acetamino acid moieties as Topoisomerase I inhibitors (2009), Bioorg. Med. Chem. Lett., 19, 406-409.
[Ambrosini 2008] Ambrosini, G.; Seelman, S.L.; Qin, L.X.; Schwartz, G.K. The cyclin-dependent kinase inhibitor flavopiridol potentiates the effects of topoisomerase I poisons by suppressing Rad51 expression in a p53-dependent manner (2008), Cancer Res., 68, 2312-2320.
[Goswami 2008] Goswami, A.; Qiu, S.; Dexheimer, T.S.; Ranganathan, P.; Burikhanov, R.; Pommier, Y.; Rangnekar, V.M. Par-4 binds to topoisomerase 1 and attenuates its DNA relaxation activity (2008), Cancer Res., 68, 6190-6198.
[Han 2008] Han, H.J.; Tan, N.H.; Zeng, G.Z.; Fan, J.T.; Huang, H.Q.; Ji, C.J.; Jia, R.R.; Zhao, Q.S.; Zhang, Y.J.; Hao, X.J.; Wang, L.Q. Natural inhibitors of DNA topoisomerase I with cytotoxicities (2008), Chem. Biodivers., 5, 1364-1368.
[Lopez-Lazaro 2008] Lopez-Lazaro, M.; Willmore, E.; Elliott, S.L.; Austin, C.A. Selenite induces topoisomerase I and II-DNA complexes in K562 leukemia cells (2008), Int. J. Cancer, 123, 2217-2221.
[Hackbarth 2008] Hackbarth, J.S.; Galvez-Peralta, M.; Dai, N.T.; Loegering, D.A.; Peterson, K.L.; Meng, X.W.; Karnitz, L.M.; Kaufmann, S.H. Mitotic phosphorylation stimulates DNA relaxation activity of human topoisomerase I (2008), J. Biol. Chem., 283, 16711-16722.
[Sordet 2008] Sordet, O.; Goldman, A.; Redon, C.; Solier, S.; Rao, V.A.; Pommier, Y. Topoisomerase I requirement for death receptor-induced apoptotic nuclear fission (2008), J. Biol. Chem., 283, 23200-23208.
[Gul 2009] Gul, H.I.; Cizmecioglu, M.; Zencir, S.; Gul, M.; Canturk, P.; Atalay, M.; Topcu, Z. Cytotoxic activity of 4-hydroxychalcone derivatives against Jurkat cells and their effects on mammalian DNA topoisomerase I (2009), J. Enzyme Inhib. Med. Chem., 24, 804-807.
[Alpan 2009] Alpan, A.S.; Zencir, S.; Zupko, I.; Coban, G.; Rethy, B.; Gunes, H.S.; Topcu, Z. Biological activity of bis-benzimidazole derivatives on DNA topoisomerase I and HeLa, MCF7 and A431 cells (2009), J. Enzyme Inhib. Med. Chem., 24, 844-849.
[Diana 2008] Diana, P.; Martorana, A.; Barraja, P.; Montalbano, A.; Dattolo, G.; Cirrincione, G.; Dallacqua, F.; Salvador, A.; Vedaldi, D.; Basso, G.; Viola, G. Isoindolo[2,1-a]quinoxaline derivatives, novel potent antitumor agents with dual inhibition of tubulin polymerization and topoisomerase I (2008), J. Med. Chem., 51, 2387-2399.
[Cinelli 2008] Cinelli, M.A.; Morrell, A.; Dexheimer, T.S.; Scher, E.S.; Pommier, Y.; Cushman, M. Design, synthesis, and biological evaluation of 14-substituted aromathecins as topoisomerase I inhibitors (2008), J. Med. Chem., 51, 4609-4619.
[Losasso 2008] Losasso, C.; Cretaio, E.; Fiorani, P.; DAnnessa, I.; Chillemi, G.; Benedetti, P. A single mutation in the 729 residue modulates human DNA topoisomerase IB DNA binding and drug resistance (2008), Nucleic Acids Res., 36, 5635-5644.
[Chillemi 2008] Chillemi, G.; DAnnessa, I.; Fiorani, P.; Losasso, C.; Benedetti, P.; Desideri, A. Thr729 in human topoisomerase I modulates anti-cancer drug resistance by altering protein domain communications as suggested by molecular dynamics simulations (2008), Nucleic Acids Res., 36, 5645-5651.
[Pham 2009] Pham, M.H.; Kondapalli, N.; Reckord, C.L.; Foglesong, P.D. Interleukin-2 induces the activities of DNA topoisomerase I and DNA topoisomerase II in HuT 78 cells (2009), Biochem. Biophys. Res. Commun., 390, 577-580.
[Lebedeva 2009] Lebedeva, N.A.; Rechkunova, N.I.; Agama, K.; Pommier, Y.; Lavrik, O.I. Interaction of DNA topoisomerase 1 with DNA intermediates and proteins of base excision repair (2009), Biochemistry (Moscow), 74, 1278-1284.
[Lee 2009] Lee, S.H.; Van, H.T.; Yang, S.H.; Lee, K.T.; Kwon, Y.; Cho, W.J. Molecular design, synthesis and docking study of benz[b]oxepines and 12-oxobenzo[c]phenanthridinones as topoisomerase 1 inhibitors (2009), Bioorg. Med. Chem. Lett., 19, 2444-2447.
[Galvez-Peralta 2009] Galvez-Peralta, M.; Hackbarth, J.S.; Flatten, K.S.; Kaufmann, S.H.; Hiasa, H.; Xing, C.; Ferguson, D.M. On the role of topoisomerase I in mediating the cytotoxicity of 9-aminoacridine-based anticancer agents (2009), Bioorg. Med. Chem. Lett., 19, 4459-4462.
[Chua 2009] Chua, S.; Quek, N.; Li, M.; Ng, M.; Yuan, W.; Chua, M.; Guo, J.; Koh, L.; Ye, R.; Li, T. Nick-containing oligonucleotides as human topoisomerase I inhibitors (2009), Bioorg. Med. Chem. Lett., 19, 618-623.
[Cho 2009] Cho, H.J.; Jung, M.J.; Kwon, Y.; Na, Y. Oxiranylmethyloxy or thiiranylmethyloxy-azaxanthones and -acridone analogues as potential topoisomerase I inhibitors (2009), Bioorg. Med. Chem. Lett., 19, 6766-6769.
[Wang 2010a] Wang, P.; Ownby, S.; Zhang, Z.; Yuan, W.; Li, S. Cytotoxicity and inhibition of DNA topoisomerase I of polyhydroxylated triterpenoids and triterpenoid glycosides (2010), Bioorg. Med. Chem. Lett., 20, 2790-2796.
[Cinelli 2009] Cinelli, M.A.; Cordero, B.; Dexheimer, T.S.; Pommier, Y.; Cushman, M. Synthesis and biological evaluation of 14-(aminoalkyl-aminomethyl)aromathecins as topoisomerase I inhibitors: investigating the hypothesis of shared structure-activity relationships (2009), Bioorg. Med. Chem., 17, 7145-7155.
[Thapa 2010] Thapa, P.; Karki, R.; Thapa, U.; Jahng, Y.; Jung, M.J.; Nam, J.M.; Na, Y.; Kwon, Y.; Lee, E.S. 2-Thienyl-4-furyl-6-aryl pyridine derivatives: synthesis, topoisomerase I and II inhibitory activity, cytotoxicity, and structure-activity relationship study (2010), Bioorg. Med. Chem., 18, 377-386.
[Kostopoulos 2009] Kostopoulos, I.; Karavasilis, V.; Karina, M.; Bobos, M.; Xiros, N.; Pentheroudakis, G.; Kafiri, G.; Papakostas, P.; Vrettou, E.; Fountzilas, G. Topoisomerase I but not thymidylate synthase is associated with improved outcome in patients with resected colorectal cancer treated with irinotecan containing adjuvant chemotherapy (2009), BMC Cancer, 9, 339-348.
[Eisenreich 2009] Eisenreich, A.; Bogdanov, V.Y.; Zakrzewicz, A.; Pries, A.; Antoniak, S.; Poller, W.; Schultheiss, H.P.; Rauch, U. Cdc2-like kinases and DNA topoisomerase I regulate alternative splicing of tissue factor in human endothelial cells (2009), Circ. Res., 104, 589-599.
[You 2009] You, Q.D.; Li, Z.Y.; Huang, C.H.; Yang, Q.; Wang, X.J.; Guo, Q.L.; Chen, X.G.; He, X.G.; Li, T.K.; Chern, J.W. Discovery of a novel series of quinolone and naphthyridine derivatives as potential topoisomerase I inhibitors by scaffold modification (2009), J. Med. Chem., 52, 5649-5661.
[Song 2010] Song, Y.; Shao, Z.; Dexheimer, T.S.; Scher, E.S.; Pommier, Y.; Cushman, M. Structure-based design, synthesis, and biological studies of new anticancer norindenoisoquinoline topoisomerase I inhibitors (2010), J. Med. Chem., 53, 1979-1989.
[Chan 2009] Chan, A.; Chang, W.; Chen, L.; Lee, C.; Chen, C.; Lin, C.; Hwang, J. Evodiamine stabilizes topoisomerase I-DNA cleavable complex to inhibit topoisomerase I activity (2009), Molecules, 14, 1342-1352.
[Tuduri 2009] Tuduri, S.; Crabbe, L.; Conti, C.; Tourriere, H.; Holtgreve-Grez, H.; Jauch, A.; Pantesco, V.; De Vos, J.; Thomas, A.; Theillet, C.; Pommier, Y.; Tazi, J.; Coquelle, A.; Pasero, P. Topoisomerase I suppresses genomic instability by preventing interference between replication and transcription (2009), Nat. Cell Biol., 11, 1315-1324.
[Fiorani 2009] Fiorani, P.; Tesauro, C.; Mancini, G.; Chillemi, G.; D'Annessa, I.; Graziani, G.; Tentori, L.; Muzi, A.; Desideri, A. Evidence of the crucial role of the linker domain on the catalytic activity of human topoisomerase I by experimental and simulative characterization of the Lys681Ala mutant (2009), Nucleic Acids Res., 37, 6849-6858.
[Karki 2010] Karki, R.; Thapa, P.; Kang, M.J.; Jeong, T.C.; Nam, J.M.; Kim, H.L.; Na, Y.; Cho, W.J.; Kwon, Y.; Lee, E.S. Synthesis, topoisomerase I and II inhibitory activity, cytotoxicity, and structure-activity relationship study of hydroxylated 2,4-diphenyl-6-aryl pyridines (2010), Bioorg. Med. Chem., 18, 3066-3077.
[Khadka 2011] Khadka, D.B.; Le, Q.M.; Yang, S.H.; Van, H.T.; Le, T.N.; Cho, S.H.; Kwon, Y.; Lee, K.T.; Lee, E.S.; Cho, W.J. Design, synthesis and docking study of 5-amino substituted indeno[1,2-c]isoquinolines as novel topoisomerase I inhibitors (2011), Bioorg. Med. Chem., 19, 1924-1929.
[Jeong 2011] Jeong, B.; Choi, H.; Thapa, P.; Karki, R.; Lee, E.; Nam, J.; Na, Y.; Ha, E.; Kwon, Y.; Lee, E. Synthesis, topoisomerase I and II inhibitory activity, cytotoxicity, and structure-activity relationship study of rigid analogues of 2,4,6-trisubstituted pyridine containing 5,6-dihydrobenzo[h]quinoline moiety (2011), Bull. Korean Chem. Soc., 32, 303-306.
[Kurtzberg 2011] Kurtzberg, L.S.; Roth, S.; Krumbholz, R.; Crawford, J.; Bormann, C.; Dunham, S.; Yao, M.; Rouleau, C.; Bagley, R.G.; Yu, X.J.; Wang, F.; Schmid, S.M.; Lavoie, E.J.; Teicher, B.A. Genz-644282, a novel non-camptothecin topoisomerase I inhibitor for cancer treatment (2011), Clin. Cancer Res., 17, 2777-2787.
[Arlt 2010] Arlt, M.F.; Glover, T.W. Inhibition of topoisomerase I prevents chromosome breakage at common fragile sites (2010), DNA Repair, 9, 678-689.
[Jun 2011] Jun, K.Y.; Lee, E.Y.; Jung, M.J.; Lee, O.H.; Lee, E.S.; Park Choo, H.Y.; Na, Y.; Kwon, Y. Synthesis, biological evaluation, and molecular docking study of 3-(3-heteroatom substituted-2-hydroxy-1-propyloxy) xanthone analogues as novel topoisomerase IIalpha catalytic inhibitor (2011), Eur. J. Med. Chem., 46, 1964-1971.
[Thapa 2011] Thapa, U.; Thapa, P.; Karki, R.; Yun, M.; Choi, J.H.; Jahng, Y.; Lee, E.; Jeon, K.H.; Na, Y.; Ha, E.M.; Cho, W.J.; Kwon, Y.; Lee, E.S. Synthesis of 2,4-diaryl chromenopyridines and evaluation of their topoisomerase I and II inhibitory activity, cytotoxicity, and structure-activity relationship (2011), Eur. J. Med. Chem., 46, 3201-3209.
[Peterson 2011] Peterson, K.E.; Cinelli, M.A.; Morrell, A.E.; Mehta, A.; Dexheimer, T.S.; Agama, K.; Antony, S.; Pommier, Y.; Cushman, M. Alcohol-, diol-, and carbohydrate-substituted indenoisoquinolines as topoisomerase I inhibitors: investigating the relationships involving stereochemistry, hydrogen bonding, and biological activity (2011), J. Med. Chem., 54, 4937-4953.
[Arjmand 2010] Arjmand, F.; Muddassir, M. Design and synthesis of heterobimetallic topoisomerase I and II inhibitor complexes: In vitro DNA binding, interaction with 5'-GMP and 5'-TMP and cleavage studies (2010), J. Photochem. Photobiol. B, 101, 37-46.
[Liu 2011a] Liu, W.; Zhu, L.; Guo, W.; Zhuang, C.; Zhang, Y.; Sheng, C.; Cheng, P.; Yao, J.; Wang, W.; Dong, G.; Wang, S.; Miao, Z.; Zhang, W. Synthesis and biological evaluation of novel 7-acyl homocamptothecins as Topoisomerase I inhibitors (2011), Eur. J. Med. Chem., 46, 2408-2414.
[Conda-Sheridan 2013] Conda-Sheridan, M.; Reddy, P.V.; Morrell, A.; Cobb, B.T.; Marchand, C.; Agama, K.; Chergui, A.; Renaud, A.; Stephen, A.G.; Bindu, L.K.; Pommier, Y.; Cushman, M. Synthesis and biological evaluation of indenoisoquinolines that inhibit both tyrosyl-DNA phosphodiesterase I (Tdp1) and topoisomerase I (Top1) (2013), J. Med. Chem., 56, 182-200.
[Gongora 2011] Gongora, C.; Vezzio-Vie, N.; Tuduri, S.; Denis, V.; Causse, A.; Auzanneau, C.; Collod-Beroud, G.; Coquelle, A.; Pasero, P.; Pourquier, P.; Martineau, P.; Del Rio, M. New topoisomerase I mutations are associated with resistance to camptothecin (2011), Mol. Cancer, 10, 64.
[Douarre 2012] Douarre, C.; Sourbier, C.; Dalla Rosa, I.; Brata Das, B.; Redon, C.E.; Zhang, H.; Neckers, L.; Pommier, Y. Mitochondrial topoisomerase I is critical for mitochondrial integrity and cellular energy metabolism (2012), PLoS ONE, 7, e41094.
[Proszek 2013] Proszek, J.; Roy, A.; Jakobsen, A.K.; Fr?hlich, R.; Knudsen, B.R.; Stougaard, M. Topoisomerase I as a biomarker: detection of activity at the single molecule level (2013), Sensors, 14, 1195-1207.
[Tian 2018] Tian, Q.T.; Ding, C.Y.; Song, S.S.; Wang, Y.Q.; Zhang, A.; Miao, Z.H. New tanshinone I derivatives S222 and S439 similarly inhibit topoisomerase I/II but reveal different p53-dependency in inducing G2/M arrest and apoptosis (2018), Biochem. Pharmacol., 154, 255-264 .
[de Oliveira Figueiredo 2014] de Oliveira Figueiredo, P.; Perdomo, R.T.; Garcez, F.R.; de Fatima Cepa Matos, M.; de Carvalho, J.E.; Garcez, W.S. Further constituents of Galianthe thalictroides (Rubiaceae) and inhibition of DNA topoisomerases I and IIalpha by its cytotoxic beta-carboline alkaloids (2014), Bioorg. Med. Chem. Lett., 24, 1358-1361 .
[Puc 2015] Puc, J.; Kozbial, P.; Li, W.; Tan, Y.; Liu, Z.; Suter, T.; Ohgi, K.A.; Zhang, J.; Aggarwal, A.K.; Rosenfeld, M.G. Ligand-dependent enhancer activation regulated by topoisomerase-I activity (2015), Cell, 160, 367-380 .
[Yu 2015] Yu, L.M.; Zhang, X.R.; Li, X.B.; Yang, Y.; Wei, H.Y.; He, X.X.; Gu, L.Q.; Huang, Z.S.; Pommier, Y.; An, L.K. Synthesis and biological evaluation of 6-substituted indolizinoquinolinediones as catalytic DNA topoisomerase I inhibitors (2015), Eur. J. Med. Chem., 101, 525-533 .
[Wu 2018] Wu, G.; Qi, X.; Mo, X.; Yu, G.; Wang, Q.; Zhu, T.; Gu, Q.; Liu, M.; Li, J.; Li, D. Structure-based discovery of cytotoxic dimeric tetrahydroxanthones as potential topoisomerase I inhibitors from a marine-derived fungus (2018), Eur. J. Med. Chem., 148, 268-278 .
[Wright 2015] Wright, C.M.; van der Merwe, M.; DeBrot, A.H.; Bjornsti, M.A. DNA topoisomerase I domain interactions impact enzyme activity and sensitivity to camptothecin (2015), J. Biol. Chem., 290, 12068-12078 .
[Jensen 2016] Jensen, N.F.; Agama, K.; Roy, A.; Smith, D.H.; Pfister, T.D.; R?mer, M.U.; Zhang, H.L.; Doroshow, J.H.; Knudsen, B.R.; Stenvang, J.; Bruenner, N.; Pommier, Y. Characterization of DNA topoisomerase I in three SN-38 resistant human colon cancer cell lines reveals a new pair of resistance-associated mutations (2016), J. Exp. Clin. Cancer Res., 35, 56 .
[D'Alfonso 2016] D'Alfonso, A.; Di Felice, F.; Carlini, V.; Wright, C.M.; Hertz, M.I.; Bjornsti, M.A.; Camilloni, G. Molecular mechanism of DNA topoisomerase I-dependent rDNA silencing Sir2p recruitment at ribosomal genes (2016), J. Mol. Biol., 428, 4905-4916 .
[Chan 2018] Chan, M.K.; Lim, S.K.; Miswan, N.; Chew, A.L.; Noordin, R.; Khoo, B.Y. Expression of stable and active human DNA topoisomerase I in Pichia pastoris (2018), Protein Expr. Purif., 141, 52-62 .
[Gokduman 2016] Gokduman, K. Strategies targeting DNA topoisomerase I in cancer chemotherapy camptothecins, nanocarriers for camptothecins, organic non-camptothecin compounds and metal complexes (2016), Curr. Drug Targets, 17, 1928-1939 .
[Manzo 2018] Manzo, S.G.; Hartono, S.R.; Sanz, L.A.; Marinello, J.; De Biasi, S.; Cossarizza, A.; Capranico, G.; Chedin, F. DNA topoisomerase I differentially modulates R-loops across the human genome (2018), Genome Biol., 19, 100 .